valproyl-coenzyme A
Rattus norvegicus, Comparative Toxicogenomics Database, MeSH C045335

Valproyl-coenzyme A results in decreased activity of protein:
- Cpt1a (PMID 19854160)

Interactions in context:
- valproyl-coenzyme A inhibits the reaction [CPT1A protein results in increased metabolism of Carnitine] (PMID 19854160)
- valproyl-coenzyme A inhibits the reaction [CPT1A protein results in increased metabolism of Palmitoyl Coenzyme A] (PMID 19854160)
